EC 3.2.1.151: xyloglucan-specific endo-beta-1,4-glucanase (BRENDA) (part 2 of 5)
Reaction: xyloglucan + H2O = xyloglucan oligosaccharides

Martinez-Fleites, C.; Guerreiro, C.I.; Baumann, M.J.; Taylor, E.J.; Prates, J.A.; Ferreira, L.M.; Fontes, C.M.; Brumer, H.; Davies, G.J. Crystal structures of Clostridium thermocellum xyloglucanase, XGH74A, reveal the structural basis for xyloglucan recognition and degradation (2006), J. Biol. Chem., 281, 24922-24933.
Organisms: Acetivibrio thermocellus
Protein: isoform XGH74A
Substrates and products: carboxyethyl cellulose + H2O -> carboxyethyl cellulose oligosaccharides; carboxymethyl cellulose + H2O -> carboxymethyl cellulose oligosaccharides (carboxymethyl cellulose-4M); lichenan + H2O -> lichenan cellulose oligosaccharides; enzyme does not cleave at substituted glucosyl moieties; xyloglucan + H2O -> xyloglucan oligosaccharides (source of substrate tamarind seed)
KM: Km values are 0.76 mg/ml for xyloglucan, 4.6 mg/ml for carboxymethyl cellulose, 6.6 mg/ml for lichenan, 5.1 mg/ml for carboxyethyl cellulose
kcat: 0.22 s-1 for carboxyethyl cellulose (pH 7.0, 50°C); 0.59 s-1 for lichenan (pH 7.0, 50°C); 0.72 s-1 for carboxymethyl cellulose (pH 7.0, 50°C); 0.78 s-1 for xyloglucan (pH 7.0, 50°C)
Variants: D74A (crystallization data in complex with oligosaccharide substrate)
Crystal structure: unliganded wild-type and mutant D70A in complex with oligosaccharide substrate
Cloning: expression in Escherichia coli
Names used: XGH74

Gloster, T.M.; Ibatullin, F.M.; Macauley, K.; Ekloef, J.M.; Roberts, S.; Turkenburg, J.P.; Bjornvad, M.E.; Jorgensen, P.L.; Danielsen, S.; Johansen, K.S.; Borchert, T.V.; Wilson, K.S.; Brumer, H.; Davies, G.J. Characterization and three-dimensional structures of two distinct bacterial xyloglucanases from families GH5 and GH12 (2007), J. Biol. Chem., 282, 19177-19189.
Organisms: Bacillus licheniformis, Paenibacillus pabuli
Crystal structure: unliganded and in complex with xyloglucan oligosaccharide. Enzyme displays an open active center groove grafted upon its (beta/alpha)8 fold, in which the side chaindecorations of xyloglucan may be accomodated. Kinetically productive interactions are made with both xylose and galactose substituents [Paenibacillus pabuli]; unliganded and in complex with xyloglucan oligosaccharide. Enzyme displays an open active center groove grafted upon its beta-jelly roll fold, in which the side chaindecorations of xyloglucan may be accomodated. Binding of xylosyl and pendant galactosyl moieties is tolerated, but the enzyme is similarly competent in the binding of unbranched glucans [Bacillus licheniformis]
Names used: XG12 [Bacillus licheniformis]; XG5 [Paenibacillus pabuli]

Genovesi, V.; Fornale, S.; Fry, S.C.; Ruel, K.; Ferrer, P.; Encina, A.; Sonbol, F.M.; Bosch, J.; Puigdomenech, P.; Rigau, J.; Caparros-Ruiz, D. ZmXTH1, a new xyloglucan endotransglucosylase/hydrolase in maize, affects cell wall structure and composition in Arabidopsis thaliana (2008), J. Exp. Bot., 59, 875-889.
Organisms: Zea mays
Protein: xth1 (Q5JZX2) (induction by gibberellins)
Substrates and products: recombinant enzyme in vitro shows xyloglucan endotransglucosylase, but not xyloglucan hydrolase activity
Source tissue: root (elogantion zone of root)
Variants: Arabidopsis thaliana plants expressing the enzyme show slightly increased xyloglucan endohydrolase activity and alterations in the cell wall structure and composition
Cloning: expression in Escherichia coli and Pichia pastoris

Aranda, E.; Sampedro, I.; Diaz, R.; Garcia, M.; Ocampo, J.A.; Garcia-Romera, I. Xyloglucanases in the interaction between saprobe fungi and the arbuscular mycorrhizal fungus Glomus mosseae (2007), J. Plant Physiol., 164, 1019-1027.
Organisms: Lactuca sativa, Pisum sativum
Protein: arbuscular and saprobe fungi increase the enzyme production in root [Lactuca sativa, Pisum sativum]
Source tissue: root (arbuscular and saprobe fungi increase the enzyme production in root, which results in increase of root and shoot dry weight) [Pisum sativum, Lactuca sativa]
Application: agriculture (arbuscular and saprobe fungi increase the enzyme production in root, which results in increase of root and shoot dry weight) [Pisum sativum, Lactuca sativa]

Liu, Y.B.; Lu, S.M.; Zhang, J.F.; Liu, S.; Lu, Y.T. A xyloglucan endotransglucosylase/hydrolase involves in growth of primary root and alters the deposition of cellulose in Arabidopsis (2007), Planta, 226, 1547-1560.
Organisms: Arabidopsis thaliana
Protein: isoform XTH21, induction by gibberellic acid A3 and cold shock
Activators (+): gibberellic acid (induction)
Source tissue: flower; root (isoform XTH21 plays a principal role in the growth of primary roots by altering the deposition of cellulose and the elongation of the cell wall)
Variants: loss-of-function mutant of isoform XTH21. Compared with wild type, root hairs and root cells of xth21 are shorter and cell shapes are anomalous

Michailidis, G.; Argiriou, A.; Darzentas, N.; Tsaftaris, A. Analysis of xyloglucan endotransglycosylase/hydrolase (XTH) genes from allotetraploid (Gossypium hirsutum) cotton and its diploid progenitors expressed during fiber elongation (2009), J. Plant Physiol., 166, 403-416.
Organisms: Gossypium arboreum, Gossypium barbadense, Gossypium hirsutum, Gossypium raimondii
Protein: PVK06_037585 (B7SCZ6) (289 amino acids, GaXTH1, similar to Gossypium hirsutum XTH1-2 gene sequence; var. 79/BH47, diploploid progenitor of Gossypium hirsutum, tree cotton) [Gossypium arboreum]; Giza7 (long fibers, 1.8fold higher XTH expression than in Gossypium hirsutum Acala SJ2), sea-island cotton/Egyptian cotton [Gossypium barbadense]; XTH (B2KL33), LOC107911611 (B2KL34), XTH (Q7Y252) (XTH (B2KL33): 289 amino acids, 1122 bp, GhXTH1-1 similar to Gossypium raimondii genomic sequence, expressed in Gossypium hirsutum fibers, during early stages of fiber elongation of cotton fibers gene and expression levels vary among cultivars differing in fiber percentage and fiber length; Acala SJ2 (38% fibers), Palmeri (20% fiber), 138F (60% fibers, 2.8fold higher XTH-expression than in Acala SJ2), and PI529989 (71% fiber), allotetraploid cotton from progenitors Gossypium raimondii and Gossypium arboreum, upland cotton; LOC107911611 (B2KL34): 289 amino acids, 1122 bp, GhXTH1-2 similar to Gossypium arboreum genomic sequence, sequenced but not expressed in Gossypium hirsutum fibers; Acala SJ2 (38% fibers), Palmeri (20% fiber), 138F (60% fibers, 2.8fold higher XTH-expression than in Acala SJ2), and PI529989 (71% fiber), allotetraploid cotton from progenitors Gossypium raimondii and Gossypium arboreum, upland cotton; XTH (Q7Y252): 289 amino acids, 1268 bp full length XTH cDNA of Gossypium hirsutum, amino acid sequence identical to earlier deposited full length cotton XTH cDNA coding region but 5' and 3' regions differ; Acala SJ2 (38% fibers), Palmeri (20% fiber), 138F (60% fibers, 2.8fold higher XTH-expression than in Acala SJ2), and PI529989 (71% fiber), allotetraploid cotton from progenitors Gossypium raimondii and Gossypium arboreum, upland cotton) [Gossypium hirsutum]; B456_007G057400 (B7SCZ7) (289 amino acids, GrXTH1, similar to Gossypium hirsutum gene sequence GhXTH1-1; var. Ulbrich, diploploid progenitor of Gossypium hirsutum, New World cotton) [Gossypium raimondii]
Natural substrates and products: role in initiation and elongation of cotton fiber development [Gossypium barbadense, Gossypium hirsutum, Gossypium arboreum, Gossypium raimondii]
Localisation: cell wall [Gossypium barbadense, Gossypium hirsutum, Gossypium arboreum, Gossypium raimondii]
Source tissue: fiber (no transcripts found in leaves, petals, sepals, and cotyledons) [Gossypium hirsutum, Gossypium arboreum, Gossypium raimondii]; fiber (no XTH transcripts found in leaves, petals, sepals, and cotyledons) [Gossypium barbadense]
Cloning: XTH-DNA from leaves in pCR 2.1-TOPO vector [Gossypium barbadense, Gossypium hirsutum, Gossypium arboreum, Gossypium raimondii]; XTH-DNA from leaves in pCR 2.1-TOPO vector, rolling circle amplification RACE [Gossypium hirsutum]
Names used: XTH [Gossypium barbadense, Gossypium hirsutum, Gossypium arboreum, Gossypium raimondii]; xyloglucan endotransglycosylase/hydrolase [Gossypium barbadense, Gossypium hirsutum, Gossypium arboreum, Gossypium raimondii]

Miedes, E.; Lorences, E.P. Xyloglucan endotransglucosylase/hydrolases (XTHs) during tomato fruit growth and ripening (2009), J. Plant Physiol., 166, 489-498.
Organisms: Solanum lycopersicum
Protein: XTH9 (Q6RHX7), XTH7 (Q6RHX8), XTH6 (Q6RHX9), XTH3 (Q6RHY0), XTH5 (Q6RHY1), XET4 (Q9FR51), LeXET2 (Q9FZ05), BR1 (Q9SDX0), Q9SLN9 (XTH9 (Q6RHX7): SlXTH9; Money Maker, in 5 ripening stages; XTH7 (Q6RHX8): SlXTH7; Money Maker, in 5 ripening stages; XTH6 (Q6RHX9): SlXTH6; Money Maker, in 5 ripening stages; XTH3 (Q6RHY0): SlXTH3; Money Maker, in 5 ripening stages; XTH5 (Q6RHY1): SlXTH5; Money Maker, in 5 ripening stages; XET4 (Q9FR51): SlXTH4; Money Maker, in 5 ripening stages; LeXET2 (Q9FZ05): SlXTH2; Money Maker, in 5 ripening stages; BR1 (Q9SDX0): SlXTH12, fragment; Money Maker, in 5 ripening stages; Q9SLN9: SlXTH8, fragment; Money Maker, in 5 ripening stages)
Substrates and products: xyloglucan heptasaccharide + H2O -> ? (tritium labeled)
Specific activity: generally, highest transglucosylase activities (gene SIXTH1 - EC 2.4.1.207) during fruit growth, decrease during ripening, accordingly hydrolase activity decrease during ripening as indicated by xyloglucan viscosity decrease, expression of 10 different XTH genes in Solanum lycopersicum: SIXTH12 (group 2) highly expressed during fruit growth, decrease during ripening; generally, highest transglucosylase activities (gene SIXTH1 - EC 2.4.1.207) during fruit growth, decrease during ripening, accordingly hydrolase activity decrease during ripening as indicated by xyloglucan viscosity decrease, expression of 10 different XTH genes in Solanum lycopersicum: SIXTH3 (group 2) with generally low expression and no strong phase-dependent expression pattern; generally, highest transglucosylase activities (gene SIXTH1 - EC 2.4.1.207) during fruit growth, decrease during ripening, accordingly hydrolase activity decrease during ripening as indicated by xyloglucan viscosity decrease, expression of 10 different XTH genes in Solanum lycopersicum: SIXTH4 (group 1) highly expressed during fruit growth, decrease during ripening; generally, highest transglucosylase activities (gene SIXTH1 - EC 2.4.1.207) during fruit growth, decrease during ripening, accordingly hydrolase activity decrease during ripening as indicated by xyloglucan viscosity decrease, expression of 10 different XTH genes in Solanum lycopersicum: SIXTH6 (group 3) highly expressed during fruit growth, decrease during ripening; generally, highest transglucosylase activities (gene SIXTH1 - EC 2.4.1.207) during fruit growth, decrease during ripening, accordingly hydrolase activity decrease during ripening as indicated by xyloglucan viscosity decrease, expression of 10 different XTH genes in Solanum lycopersicum: SIXTH7 (group 1) highly expressed during fruit growth, decrease during ripening; generally, highest transglucosylase activities (gene SIXTH1 - EC 2.4.1.207) during fruit growth, decrease during ripening, accordingly hydrolase activity decrease during ripening as indicated by xyloglucan viscosity decrease, expression of 10 different XTH genes in Solanum lycopersicum: SIXTH8 (group 3) mainly expressed during ripening; generally, highest transglucosylase activities (gene SIXTH1 - EC 2.4.1.207) during fruit growth, decrease during ripening, accordingly hydrolase activity decrease during ripening as indicated by xyloglucan viscosity decrease, expression of 10 different XTH genes in Solanum lycopersicum: SIXTH9 (group 2) with generally low expression and no strong phase-dependent expression pattern; generally, highest transglucosylase activities (gene SIXTH1 - EC 2.4.1.207) during fruit growth, decrease during ripening, accordingly hydrolase activity decrease during ripening as indicated by xyloglucan viscosity decrease, expression of 10 different XTH genes in Solanum lycopersicum: SlXTH2 (group 2) with generally low expression and no strong phase-dependent expression pattern; generally, highest transglucosylase activities (gene SIXTH1 - EC 2.4.1.207) during fruit growth, decrease during ripening, accordingly hydrolase activity decrease during ripening as indicated by xyloglucan viscosity decrease, expression of 10 different XTH genes in Solanum lycopersicum: SlXTH5 (group 3) mainly expressed during ripening
Localisation: cell wall
Source tissue: fruit (generally, highest transglucosylase activities (gene SIXTH1 - EC 2.4.1.207) during fruit growth, decrease during ripening, accordingly hydrolase activity decrease during ripening as indicated by xyloglucan viscosity decrease, expression of 10 different XTH genes in Solanum lycopersicum: SIXTH12 (group 2) highly expressed during fruit growth, decrease during ripening); fruit (generally, highest transglucosylase activities (gene SIXTH1 - EC 2.4.1.207) during fruit growth, decrease during ripening, accordingly hydrolase activity decrease during ripening as indicated by xyloglucan viscosity decrease, expression of 10 different XTH genes in Solanum lycopersicum: SIXTH3 (group 2) with generally low expression and no strong phase-dependent expression pattern); fruit (generally, highest transglucosylase activities (gene SIXTH1 - EC 2.4.1.207) during fruit growth, decrease during ripening, accordingly hydrolase activity decrease during ripening as indicated by xyloglucan viscosity decrease, expression of 10 different XTH genes in Solanum lycopersicum: SIXTH4 (group 1) highly expressed during fruit growth, decrease during ripening); fruit (generally, highest transglucosylase activities (gene SIXTH1 - EC 2.4.1.207) during fruit growth, decrease during ripening, accordingly hydrolase activity decrease during ripening as indicated by xyloglucan viscosity decrease, expression of 10 different XTH genes in Solanum lycopersicum: SIXTH6 (group 3) highly expressed during fruit growth, decrease during ripening); fruit (generally, highest transglucosylase activities (gene SIXTH1 - EC 2.4.1.207) during fruit growth, decrease during ripening, accordingly hydrolase activity decrease during ripening as indicated by xyloglucan viscosity decrease, expression of 10 different XTH genes in Solanum lycopersicum: SIXTH7 (group 1) highly expressed during fruit growth, decrease during ripening); fruit (generally, highest transglucosylase activities (gene SIXTH1 - EC 2.4.1.207) during fruit growth, decrease during ripening, accordingly hydrolase activity decrease during ripening as indicated by xyloglucan viscosity decrease, expression of 10 different XTH genes in Solanum lycopersicum: SIXTH8 (group 3) mainly expressed during ripening); fruit (generally, highest transglucosylase activities (gene SIXTH1 - EC 2.4.1.207) during fruit growth, decrease during ripening, accordingly hydrolase activity decrease during ripening as indicated by xyloglucan viscosity decrease, expression of 10 different XTH genes in Solanum lycopersicum: SIXTH9 (group 2) with generally low expression and no strong phase-dependent expression pattern); fruit (generally, highest transglucosylase activities (gene SIXTH1 - EC 2.4.1.207) during fruit growth, decrease during ripening, accordingly hydrolase activity decrease during ripening as indicated by xyloglucan viscosity decrease, expression of 10 different XTH genes in Solanum lycopersicum: SlXTH2 (group 2) with generally low expression and no strong phase-dependent expression pattern); fruit (generally, highest transglucosylase activities (gene SIXTH1 - EC 2.4.1.207) during fruit growth, decrease during ripening, accordingly hydrolase activity decrease during ripening as indicated by xyloglucan viscosity decrease, expression of 10 different XTH genes in Solanum lycopersicum: SlXTH5 (group 3) mainly expressed during ripening)
Cloning: XTH-DNA from leaves in pCR 2.1-TOPO vector
Names used: XTH; xyloglucan endotransglycosylase/hydrolase

Kurasawa, K.; Matsui, A.; Yokoyama, R.; Kuriyama, T.; Yoshizumi, T.; Matsui, M.; Suwabe, K.; Watanabe, M.; Nishitani, K. The AtXTH28 gene, a xyloglucan endotransglucosylase/hydrolase, is involved in automatic self-pollination in Arabidopsis thaliana (2009), Plant Cell Physiol., 50, 413-422.
Organisms: Arabidopsis thaliana
Natural substrates and products: xyloglucan + H2O -> ? (xyloglucan endotransglucosylase/hydrolases are a family of enzymes that mediate the construction and restructuring of xyloglucan cross-links, thereby controlling the extensibility or mechanical properties of the cell wall in a wide variety of plant tissues)
Substrates and products: xyloglucan + H2O -> ?
Localisation: cell wall
Source tissue: stamen
Variants: atxth28: null mutant with insert blocking gene expression of AtXTH28, shorter proximal siliques with fewer seeds, reduced self-pollination, atxth28/AtXTH28: transgenic mutant with insertion of intact AtXTH28 fragment into atxth28 null-mutant, wild type silique growth and self-pollination ability restored, atxth27/atxth28: double-null-mutant, no additional phenotype expression compared to atxth28 null-mutant
Cloning: Agrobacterium tumefaciens and SYN947-D binary vector for transfection of AtXTH28 fragment into atxth28 null-mutant
Names used: XTH; xyloglucan endotransglycosylase/hydrolase (splitting and reconnection of xyloglucan cross-links, role in self-pollination through stamen length control)

Mark, P.; Baumann, M.J.; Ekloef, J.M.; Gullfot, F.; Michel, G.; Kallas, A.M.; Teeri, T.T.; Brumer, H.; Czjzek, M. Analysis of nasturtium TmNXG1 complexes by crystallography and molecular dynamics provides detailed insight into substrate recognition by family GH16 xyloglucan endo-transglycosylases and endo-hydrolases (2008), Proteins, 75, 820-836.
Organisms: Tropaeolum majus
Protein: nasturtium
Natural substrates and products: nasturtium xyloglucanase 1, predominant endo-hydrolase of Tropaeolum majus that can also perform xyloglucan endo-transglycosylation at elevated substrate concentrations; xyloglucan + H2O -> xyloglucan oligosaccharides
Substrates and products: octodecasaccharide XLLG-XLLG + H2O -> ? (xylogluco-nonasaccharide); xyloglucan + H2O -> xyloglucan oligosaccharides (tamarind seed xyloglucan)
KM: modelling of Michaelis complexes of wild-type and mutant enzyme, overview
Variants: TmNXG1-deltaYNIIG: active site loop deletion mutant, three loops: Asn84-Asp93 (glycosyl donor subsite), Glu117-Gly126, and Trp190-Tyr197 (critical to acceptor substrate binding, inter alia influencing transglycosylation/hydrolysis ratio); construction of a loop mutant TmNXG1-DELTAYNIIG
Subunits: importance of various loops lining the active site. Subtle differences leading to a tighter hydrogen bonding pattern on the negative, glycosyl donor, binding subsites, together with loop flexibility on the positive, glycosyl acceptor, binding subsites appear to favor hydrolysis over transglycosylation in GH16 xyloglucan-active enzymes
Crystal structure: loop mutant TmNXG1-DELTAYNIIG with an oligosaccharide product bound in the negative active-site subsites, X-ray diffraction structure determination and analysis at 2.0 A resolution, molecular replacement, molecular dynamics simulations and structure modelling of wild-type and mutant enzyme, detailed overview; TmNXG1-deltaYNIIG with bound substrate xylogluco-oligosaccharide
Cloning: heterologous expression in Pichia pastoris strain GS115
Purification: concentration with Centricon devices, cutoff 10 kDa
Names used: family GH16 xyloglucan endo-transglycosylase; the enzyme belongs to the glycoside hydrolase family 16, GH16; TmNXG1; xyloglucan endotransglycosylase/hydrolase; xyloglucanase 1

Sinitsyna, O.A.; Fedorova, E.A.; Pravilnikov, A.G.; Rozhkova, A.M.; Skomarovsky, A.A.; Matys, V.Y.; Bubnova, T.M.; Okunev, O.N.; Vinetsky, Y.P.; Sinitsyn, A.P. Isolation and properties of xyloglucanases of Penicillium sp (2010), Biochemistry (Moscow), 75, 41-49.
Organisms: Penicillium canescens, Talaromyces verruculosus
Protein: gene xegA encodes isozyme XG A [Penicillium canescens]
Natural substrates and products: xyloglucan + H2O -> xyloglucan oligosaccharides (xyloglucan is a widespread hemicellulose polysaccharide of plant cell walls. It contains mainly D-glucose and D-xylose in the ratio of approximately 4:3, less amount of D-galactose, and also can contain L-fucose and L-arabinose) [Talaromyces verruculosus, Penicillium canescens]
Substrates and products: the enzyme is organized in an enzyme complex [Penicillium canescens]; XG 25 and XG 70 are organized in an enzyme complex [Talaromyces verruculosus]; xyloglucan + H2O -> xyloglucan oligosaccharides (tamarind seed xyloglucan) [Talaromyces verruculosus, Penicillium canescens]
KM: kinetics [Talaromyces verruculosus, Penicillium canescens]
Specific activity: comparison with specific activities of other xyloglucanases towards polysaccharide substrates, overview [Talaromyces verruculosus, Penicillium canescens]; 3-8 µmol/min/mg (purified XG 70, substrate is tamarind xyloglucan) [Talaromyces verruculosus]; 21 µmol/min/mg (purified XG A, substrate is tamarind xyloglucan) [Penicillium canescens]; 52 µmol/min/mg (purified XG 25, substrate is tamarind xyloglucan) [Talaromyces verruculosus]
Localisation: extracellular (the enzyme is secredted) [Penicillium canescens]
Source tissue: mycelium [Penicillium canescens]
Subunits: x * 25000, XG 25, SDS-PAGE, x * 70000, XG 70, SDS-PAGE, XG 25 and XG 70 are organized in an enzyme complex [Talaromyces verruculosus]; x * 25000, XG A, SDS-PAGE, x * 26154, XG A, sequence calculation [Penicillium canescens]
Molecular weight: 25000 Da (x * 25000, XG 25, SDS-PAGE, x * 70000, XG 70, SDS-PAGE, XG 25 and XG 70 are organized in an enzyme complex) [Talaromyces verruculosus]; 25000 Da (x * 25000, XG A, SDS-PAGE, x * 26154, XG A, sequence calculation) [Penicillium canescens]; 26154 Da (x * 25000, XG A, SDS-PAGE, x * 26154, XG A, sequence calculation) [Penicillium canescens]; 70000 Da (x * 25000, XG 25, SDS-PAGE, x * 70000, XG 70, SDS-PAGE, XG 25 and XG 70 are organized in an enzyme complex) [Talaromyces verruculosus]
pH optimum: 5 (assay at) [Talaromyces verruculosus, Penicillium canescens]
Temperature optimum: 50 °C (assay at) [Talaromyces verruculosus, Penicillium canescens]
pI: 3.5 (XG 70) [Talaromyces verruculosus]; 3.5 (XG A) [Penicillium canescens]; 4.1 (XG 25) [Talaromyces verruculosus]; 4.96 (XG A, sequence calculation) [Penicillium canescens]
Cloning: gene xegA, DNA and amino acid sequence determination and analysis [Penicillium canescens]
Purification: native extracellular enzyme from culture medium by anion exchange chromatography [Penicillium canescens]; native extracellular enzyme from culture medium by anion exchange chromatography to over 95% purity [Talaromyces verruculosus]
Names used: the enzyme belongs to the glycohydrolase family 12 [Talaromyces verruculosus, Penicillium canescens]; XG 25 [Talaromyces verruculosus]; XG 70 [Talaromyces verruculosus]; XG A [Penicillium canescens]; xyloglucanase [Talaromyces verruculosus]; xyloglucanase A [Penicillium canescens]

Gullfot, F.; Ibatullin, F.; Sundqvist, G.; Davies, G.; Brumer, H. Functional characterization of xyloglucan glycosynthases from GH7, GH12, and GH16 scaffolds (2009), Biomacromolecules, 10, 1782-1788.
Organisms: Bacillus licheniformis, Tropaeolum majus
Variants: E155A (the mutant acts as glucosynthase and can perform the condensation of xyloglucosyl fluorides, albeit at poor rates) [Bacillus licheniformis]; E94A (the GH16 xyloglucan hydrolase mutant of TmNXG1 acting as glycosynthase is capable of synthesizing XLLG-based xyloglucan oligosaccharides at rates feasible for preparative synthesis, thus providing an essential expansion of product ranges) [Tropaeolum majus]; mutation and engineering of wild-type xyloglucanase to glycosynthases, hydrolytically inactive mutant glycosidases that catalyze glycosylation reactions using glycosyl fluoride donor substrates [Bacillus licheniformis, Tropaeolum majus]
pH optimum: 5.5 (assay at, mutant enzyme) [Tropaeolum majus]; 6 (assay at, mutant enzyme) [Bacillus licheniformis]
Temperature optimum: 30 °C (assay at, mutant enzyme) [Bacillus licheniformis, Tropaeolum majus]
Application: synthesis (mutant engineered xyloglucanases acting as glycosynthases are emerging as useful tools for the synthesis of large, complex polysaccharides, method development for robust and versatile method for the preparative synthesis of homogeneous xyloglucans with regular substitution patterns not available in nature, overview) [Bacillus licheniformis, Tropaeolum majus]
Names used: BlXG12 [Bacillus licheniformis]; GH12 xyloglucanase [Bacillus licheniformis]; GH16 xyloglucan hydrolase [Tropaeolum majus]; TmNXG1 [Tropaeolum majus]

Powlowski, J.; Mahajan, S.; Schapira, M.; Master, E.R. Substrate recognition and hydrolysis by a fungal xyloglucan-specific family 12 hydrolase (2009), Carbohydr. Res., 344, 1175-1179.
Organisms: Aspergillus niger
Natural substrates and products: xyloglucan + H2O -> xyloglucan oligosaccharides
Substrates and products: modelling of substrate binding, overview. Substrate fucosylation does not affect the specific activity of this enzyme. AnXEG12A prefers xylogluco-oligosaccharides containing more than six glucose units, and with xylose substitution at the -3 and +1 subsites, branching structures do not significantly affect the hydrolytic efficiency of the enzyme, overview; xyloglucan + H2O -> xyloglucan oligosaccharides (pea seed xyloglucan); xyloglucan oligosaccharide + H2O -> ? (diverse substrates, substrate specificity, overview)
KM: 0.54 mM for xyloglucan (pH 5.0, 50°C, substrate from pea seed)
kcat: 49 s-1 for xyloglucan (pH 5.0, 50°C, substrate from pea seed)
Specific activity: 113 µmol/min/mg (substrate pea seed xyloglucan)
Subunits: AnXEG12A structure homology modelling, overview. Catalytic residues are D100, E115, and E201, predicted substrate binding residues are W22, and W119, and residues that are predicted to influence substrate specificity in GH12 are xyloglucanases W7, V94, and G127. The SST insertion sequence is loacted at residues 130-132
pH optimum: 5 (assay at)
Temperature optimum: 50 °C (assay at)
Names used: GH12 xyloglucanase; XEG12A; xyloglucan-specific family 12 hydrolase

Kaida, R.; Kaku, T.; Baba, K.; Oyadomari, M.; Watanabe, T.; Nishida, K.; Kanaya, T.; Shani, Z.; Shoseyov, O.; Hayashi, T. Loosening xyloglucan accelerates the enzymatic degradation of cellulose in wood (2009), Mol. Plant, 2, 904-909.
Organisms: Populus sp.
Natural substrates and products: xyloglucan + H2O -> xyloglucan oligosaccharides
Substrates and products: xyloglucan + H2O -> xyloglucan oligosaccharides (xylem powder)
Variants: overexpression of the enzyme in poplar trees leads to xylem and xyloglucan degradation accelerating cellulose saccharification. The crystalline region of the cellulose microfibrils is highly degraded in the xylem overexpressing xyloglucanase comapred to overexpression of cellulase, xylanase, or galactanase, overview
Cloning: overexpression of the enzyme in poplar trees
Names used: xyloglucanase

Scarafoni, A.; Ronchi, A.; Duranti, M. gamma-Conglutin, the Lupinus albus XEGIP-like protein, whose expression is elicited by chitosan, lacks of the typical inhibitory activity against GH12 endo-glucanases (2010), Phytochemistry, 71, 142-148.
Organisms: Aspergillus aculeatus
Inhibitors (-): no inhibition by gamma-conglutin from Lupinus albus, although it exhibits high structural similarity to xyloglucan-specific endo-beta-1,4-glucanase inhibitor proteins, overview; xyloglucan-specific endo-beta-1,4-glucanase inhibitor proteins (XEGIPs, e.g. from tomato, carrot, or tobacco, inhibhition by formation of tight complexes)
Names used: XEG is a glycohydrolase GH12 family endo-glucanase; XEG; xyloglucan-specific endo-beta-1,4-glucanase

Ibatullin, F.M.; Banasiak, A.; Baumann, M.J.; Greffe, L.; Takahashi, J.; Mellerowicz, E.J.; Brumer, H. A real-time fluorogenic assay for the visualization of glycoside hydrolase activity in planta (2009), Plant Physiol., 151, 1741-1750.
Organisms: Arabidopsis thaliana, Tropaeolum majus
Protein: nasturtium [Tropaeolum majus]
Substrates and products: assay method development and evaluation for realtime detection and in vivo measurement of enzyme activity in plant tissue, overview. Substrate is a fluorogenic resorufin beta-glycoside of a xylogluco-oligosaccharide, isolated from Tamarindus indica seed xyloglucans and synthesized as a specific substrate for in planta analysis of XEH activity [Arabidopsis thaliana, Tropaeolum majus]
KM: classical Michaelis-Menten substrate saturation kinetics and a linear dependence on both enzyme concentration and incubation time [Arabidopsis thaliana, Tropaeolum majus]
Source tissue: inflorescence stem [Arabidopsis thaliana]; seed (germinating) [Tropaeolum majus]
Names used: endoxyloglucanase [Arabidopsis thaliana, Tropaeolum majus]; NXG1 [Arabidopsis thaliana, Tropaeolum majus]; XEH [Arabidopsis thaliana, Tropaeolum majus]

Gille, S.; Haensel, U.; Ziemann, M.; Pauly, M. Identification of plant cell wall mutants by means of a forward chemical genetic approach using hydrolases (2009), Proc. Natl. Acad. Sci. USA, 106, 14699-14704.
Organisms: Arabidopsis thaliana
Protein: ecotype Columbia-0, gene XEG113
Natural substrates and products: XEG activity affects the cell walls, overview; xyloglucan + H2O -> xyloglucan oligosaccharides
Function: physiological function (XEG has a dose-dependent effect on seedling growth, morphology, cell wall, and xyloglucan composition)
Source tissue: seedling
Variants: construction of random XEG T-DNA insertion mutants, dozens of plant cell wall xeg mutants are identified, leading to the identification of 23 genetic loci that affect plant cell walls. One of the identified loci is XEG113, encoding a family 77 glycosyltransferase, GT77. Detailed analysis of the wall of this mutant indicates that its extensins, structural glyocoproteins present in walls, are underarabinosylated. Xeg-113 plants exhibit more elongated hypocotyls than wild-type, mutant cell wall composition and phenotype, overview
Cloning: XEG113, DNA and amino acid sequence determination and analysis, genotyping, overview
Names used: GT77; the enzyme belongs to the glycohydrolase family 77; XEG; xyloglucanase

Wong, D.; Chan, V.; McCormack, A.; Batt, S. A novel xyloglucan-specific endo-beta-1,4-glucanase: Biochemical properties and inhibition studies (2010), Appl. Microbiol. Biotechnol., 86, 1463-1471.
Organisms: uncultured bacterium
Protein: D2K7Z0 (from cow's rumen)
Substrates and products: carboxymethyl cellulose + H2O -> ?; lichenan + H2O -> ?; the enzyme is devoid of transglycosylase activities. There is undetectable activity on cellulose, xylan, arbinoxylan, laminarin, or pectin; tamarind xyloglucan + H2O -> ? (high specific activity); xyloglucan + H2O -> xyloglucan oligosaccharides (the enzyme catalyzes endohydrolysis of 1,4-beta-D-glucosidic linkages in xyloglucan); xyloglucan oligosaccharide HDP-XGO + H2O -> ?
Inhibitors (-): XXXG (the addition of XXXG results in linear noncompetitive inhibition on the hydrolysis of tamarind xyloglucan)
Ki: 1.46 mM for XXXG (pH and temperature not specified in the publication)
kcat: 1.24 s-1 for tamarind xyloglucan (at 37°C, pH 7.0)
Subunits: x * 45455, calculated from amino acid sequence
Molecular weight: 45455 Da (x * 45455, calculated from amino acid sequence)
pH optimum: 7
Temperature optimum: 40-50 °C
pI: 4.5 (calculated from amino acid sequence)
pH stability: 5 (the enzyme is relatively stable at pH above 5.0, where the enzyme retains more than 95% of the activity)
Thermal stability: 50-70 °C (the enzyme is stable up to 50°C. The enzyme is completely inactivated by incubation at 70°C for 10 min)
Cloning: expressed in Escherichia coli BL21 (DE3)pLysE cells
Names used: endo-xyloglucanase; XEG5A; xyloglucan-specific endo-beta-1,4-glucanase